MNXR131595: acetyl-CoA C-acyltransferase

Reaction: acetyl-CoA (MNXM1104266) + 3-oxodecanoyl-CoA (MNXM1104685) = 3-oxododecanoyl-CoA (MNXM1364016) + CoA (MNXM727276)
Not balanced or not checked.
Compounds:
- acetyl-CoA (MNXM1104266; chebi:57288), C23H34N7O17P3S, charge -4, SMILES CC(=O)SCCNC(=O)CCNC(=O)[C@H](O)C(C)(C)COP(=O)([O-])OP(=O)([O-])OC[C@H]1O[C@@H](N2C=NC3=C2N=CN=C3N)[C@H](O)[C@@H]1OP(=O)([O-])[O-]
- 3-oxodecanoyl-CoA (MNXM1104685; chebi:62548), C31H48N7O18P3S, charge -4, SMILES CCCCCCCC(=O)CC(=O)SCCNC(=O)CCNC(=O)[C@H](O)C(C)(C)COP(=O)([O-])OP(=O)([O-])OC[C@H]1O[C@@H](N2C=NC3=C2N=CN=C3N)[C@H](O)[C@@H]1OP(=O)([O-])[O-]
- 3-oxododecanoyl-CoA (MNXM1364016; chebi:62615), C33H52N7O18P3S, charge -4, SMILES CCCCCCCCCC(=O)CC(=O)SCCNC(=O)CCNC(=O)[C@H](O)C(C)(C)COP(=O)([O-])OP(=O)([O-])OC[C@H]1O[C@@H](N2C=NC3=C2N=CN=C3N)[C@H](O)[C@@H]1OP(=O)([O-])[O-]
- CoA (MNXM727276; chebi:57287), C21H32N7O16P3S, charge -4, SMILES CC(C)(COP(=O)([O-])OP(=O)([O-])OC[C@H]1O[C@@H](N2C=NC3=C2N=CN=C3N)[C@H](O)[C@@H]1OP(=O)([O-])[O-])[C@@H](O)C(=O)NCCC(=O)NCCS
EC numbers: 2.3.1.16 (acetyl-CoA C-acyltransferase)

The same reaction in each source database:
- SABIO-RK 12917: Coenzyme A + 3-Oxododecanoyl-CoA = Acetyl-CoA + 3-Ketodecanoyl-CoA
